Nardoguaianone L Isolated from Nardostachys jatamansi Improved the Effect of Gemcitabine Chemotherapy via Regulating AGE Signaling Pathway in SW1990 Cells
Nardoguaianone L Isolated from Nardostachys jatamansi Improved the Effect of Gemcitabine Chemotherapy via Regulating AGE Signaling Pathway in SW1990 Cells. Yi-Dan Zheng, et al. Molecules. 2022 Oct;27(20):6849. PMC9610730, F7

Schematic figure of the cancer inhibition mechanism of G-6 combined with GEM in SW1990 cells.
